Pathway figure: 5-Phosphoribosyl 1-pyrophosphate (PRPP) metabolic pathway and the potential role of ChvI in regulating downstream biosynthesis pathways
Paper: Members of the Sinorhizobium meliloti ChvI regulon identified by a DNA binding screen. Louise Bélanger, et al. BMC Microbiol. 2013;13:132-132. PMC3687685, F1

Caption: 5-Phosphoribosyl 1-pyrophosphate (PRPP) metabolic pathway and the potential role of ChvI in regulating downstream biosynthesis pathways. Grey boxes represent genes potentially regulated by ChvI. Uridine-5’-phosphate (UMP), uridine-5’-diphosphate (UDP), uridine-5’-triphosphate (UTP), hydroxymethylpyrimidine phosphate (HMP-P), 4-amino-5-hydroxymethyl-2-methylpyrimidine-pyrophosphate (HMP-PP), 4-methyl-5-(β-hydroxyethyl)thiazole phosphate (THZ-P), 5-phospho-β-D-ribosyl-amine (PRA), 5-phospho-ribosyl-glycineamide (GAR), 5’-phosphoribosyl-N-formylglycineamide (FGAR), 5-phosphoribosyl-N-formylglycineamidine (FGAM), 5-aminoimidazole ribonucleotide (AIR), 4-carboxyaminoimidazole ribonucleotide (CAIR), 5’-phosphoribosyl-4-(N-succinocarboxamide)-5-aminoimidazole (SAICAR), aminoimidazole carboxamide ribonucleotide (AICAR), phosphoribosyl-formamido-carboxamide (FAICAR), inosine-5’-phosphate (IMP), phosphoribosyl-ATP (PR-ATP), phosphoribosyl-AMP (PR-AMP), phosphoribosylformiminoAICAR-P (PRoFAR), phosphoribulosylformimino-AICAR-P (PRFAR), D-erythro-imidazole-glycerol-phosphate (IGP).
